# 2-Chloro-4-hydroxy-6-amino-1,3,5-triazine
KEGG compound C08735

Properties
* Formula: C3H3ClN4O
* Exact mass: 145.9995
* Mol weight: 146.53

Reactions
* Deisopropyldeethylatrazine + H2O <=> 2-Chloro-4-hydroxy-6-amino-1,3,5-triazine + Ammonia (R05569, EC 3.8.1.8)
* 2-Chloro-4-hydroxy-6-amino-1,3,5-triazine + H2O <=> Ammelide + Hydrochloric acid (R06966, EC 3.5.4.43)

Pathways
* Atrazine degradation (map00791)
* Microbial metabolism in diverse environments (map01120)

Cross-references
* CAS: 38862-29-2
* PubChem: 10928
* ChEBI: 27797
* NIKKAJI: J1.614.296D
